Tcrd-V4 (MGI:MGI:98618)
Organism: Mus musculus
Type: Gene Ontology causal activity model

Annotated activities:
- Tcrd-V4 has MHC protein binding [PMID 11034374]
- Tcrd-V4 has peptide antigen binding [PMID 11034374]